Organism: Homo sapiens
Category: Metabolic

Summary
Metabolites of Sarecycline are predicted with biotransformer.

Proteins
Cytochrome P450 3A4 (CYP3A4, P08684)

Compounds and other labels in the diagram
Liver

References
PMID 35536252, PMID 11181494, PMID 3460094, PMID 3267210

Pathway: Sarecycline Predicted Metabolism Pathway (SMP0174817, PW176499)